GntR regulon
Actinobacillus succinogenes 130Z, RegPrecise 3

Biological process: Gluconate utilization
Effector: Gluconate
Regulator family: LacI
Regulator locus tag: Asuc_1703
Regulog: GntR - Pasteurellales
Regulator type: Transcription factor
Regulation mode: repressor
Size: 4 genes in 2 operons
Method: comparative genomics reconstruction; positions are relative to the first gene's start codon

Regulated operons:
Operon idnD-idnO-gntU
  Sites: ATCTGTTACCAGTAACATTT at -178 (score 6.2); ATATGTTACTGGTAACAATC at -36 (score 6.1)
  idnD (Asuc_1155): L-idonate 5-dehydrogenase (EC 1.1.1.264)
  idnO (Asuc_1156): Gluconate 5-dehydrogenase (EC 1.1.1.69)
  gntU (Asuc_1157): Low-affinity gluconate transporter
Operon gntK
  Sites: GATTGTTACCAGTAACATAT at -209 (score 6.1); AAATGTTACTGGTAACAGAT at -67 (score 6.2)
  gntK (Asuc_1154): Thermoresistant gluconokinase (EC 2.7.1.12)
